A KEGG ortholog group

Name of this ortholog: DNA phosphorothioation-dependent restriction protein DptF
KEGG ortholog K19173
Symbol: dptF
